MNXR120752: reaction in the MetaNetX namespace

Reaction: 17-(4-hydroxyphenyl)heptadecanoate (MNXM162731) + a holo-[4-hydroxyphenylalkanoate synthase] (MNXM162918) + H(+) (MNXM1) = O-(S-17-(4-hydroxyphenyl)-heptadecanoylpantetheine-4'-phosphoryl)serine residue (MNXM163527) + H2O (WATER)
Mass and charge balanced.
Compounds:
- 17-(4-hydroxyphenyl)heptadecanoate (MNXM162731; chebi:91233), C23H37O3, charge -1, SMILES O=C([O-])CCCCCCCCCCCCCCCCC1=CC=C(O)C=C1
- a holo-[4-hydroxyphenylalkanoate synthase] (MNXM162918; metacycM:PKS15-1), C14H25N3O8PS*2, charge -1, SMILES [*]N[C@@H](COP(=O)([O-])OCC(C)(C)[C@@H](O)C(=O)NCCC(=O)NCCS)C([*])=O
- H(+) (MNXM1; mnx:PROTON), H, charge 1, SMILES [H+]
- O-(S-17-(4-hydroxyphenyl)-heptadecanoylpantetheine-4'-phosphoryl)serine residue (MNXM163527; chebi:133300), C37H61N3O10PS*2, charge -1, SMILES [*]N[C@@H](COP(=O)([O-])OCC(C)(C)[C@@H](O)C(=O)NCCC(=O)NCCSC(=O)CCCCCCCCCCCCCCCCC1=CC=C(O)C=C1)C([*])=O
- H2O (WATER; mnx:WATER), H2O, charge 0, SMILES [H]O[H]
EC numbers: 3.1.2.M1

The same reaction in each source database:
- MetaCyc RXN-17212: 17-(4-hydroxyphenyl)heptadecanoyl-[4-hydroxyphenylalkanoate synthase] + H2O => 17-(4-hydroxyphenyl)heptadecanoate + a holo-[4-hydroxyphenylalkanoate synthase] + H+
